One subsystem of hp26695 (BioModels MODEL2404260001), a genome-scale metabolic model of an unnamed organism: 1 reaction and 1 gene.
The model assigns no subsystems; reactions are grouped by the KEGG pathway of their KEGG reaction, so a group may be only a fragment of its pathway.

- 2 Acetyl-CoA <=> Acetoacetyl-CoA + CoA in the cytosol. Acetyl-CoA C-acetyltransferase (EC 2.3.1.9), encoded by HP0690.

Subsystem: Fatty acid degradation